3-Oxohexanoyl-[acp] (cpd11486) in ModelSEED biochemistry

formula C17H30N2O9PRS, charge -2, mass 469.0; SMILES *[NH2+][C@@H](COP(=O)([O-])OCC(C)(C)[C@@H](O)C(=O)NCCC(=O)NCCSC(=O)CC(=O)CCC)C(*)=O

Synonyms: 3-Oxohexanoyl-[acyl-carrier protein]; 3-oxo-hexanoyl-ACPs; O-(S-3-ketohexanoylpantetheine-4'-phosphoryl)-L-serine(1-) residue; O-(S-3-oxohexanoylpantetheine-4'-phosphoryl)-L-serine residue; O-(S-3-oxohexanoylpantetheine-4'-phosphoryl)-L-serine(1-) residue; a 3-oxo-hexanoyl-[acp]; a 3-oxohexanoyl-[acp]; a 3-oxohexanoyl-[acyl-carrier protein]

KEGG C05746; MetaCyc 3-oxo-hexanoyl-ACPs; ChEBI 78456; BiGG 3ohexACP

Formed in:
- NADP + D-3-Hydroxyhexanoyl-[acp] <=> NADPH + 3-Oxohexanoyl-[acp] (rxn05337, EC 1.1.1.100, 2.3.1.85)
- Butyryl-ACP + Malonyl-acyl-carrierprotein- <=> CO2 + 3-Oxohexanoyl-[acp] + ACP (rxn05346, EC 2.3.1.179, 2.3.1.180)
- H+ + Malonyl-CoA + Butyryl-ACP <=> CoA + CO2 + 3-Oxohexanoyl-[acp] (rxn25737, EC 2.3.1.41)
- 18 H+ + 15 Butyryl-ACP + 4 Malonyl-acyl-carrierprotein- <=> 4 CO2 + 4 3-Oxohexanoyl-[acp] + 15 ACP (rxn31460)
- Butyryl-CoA + Malonyl-acyl-carrierprotein- <=> CoA + CO2 + 3-Oxohexanoyl-[acp] (rxn51514)
Consumed in:
- NADPH + H+ + 3-Oxohexanoyl-[acp] <=> NADP + 3-hydroxyhexanoyl-acp (rxn12939)
- S-Adenosyl-L-methionine + 3-Oxohexanoyl-[acp] <=> H+ + 5-Methylthioadenosine + N-(3-Oxohexanoyl)homoserine lactone + ACP (rxn20812, EC 2.3.1.184)
- 2 NADPH + 2 H+ + 3-Oxohexanoyl-[acp] + Malonyl-acyl-carrierprotein- <=> H2O + 2 NADP + CO2 + 3-oxooctanoyl-acp + ACP (rxn45112)
- NADPH + H+ + 3-Oxohexanoyl-[acp] <=> NADP + (3R)-hydroxyhexanoyl-[ACP] (rxn51447)